ALG11 (asparagine-linked glycosylation 11, alpha-1,2-mannosyltransferase homolog (yeast))
Signalling relations curated in SPIKE. Organism: Homo sapiens.

- Interacts with: UBE2G2 (Y2H) [PMID 17145710]